Organism: Mus musculus

Ligands in cell-cell communication lists:
1. Gnai2 (Guanine nucleotide-binding protein G(i) subunit alpha-2): listed by Baccin 2020, Cain 2020, LIANA mouse consensus, OmniPath ligrecextra, Skelly 2018; membrane ligand; curators' verdict: incorrect; PMID 10727522
2. 25-Hydroxycholesterol: listed by MEBOCOST; metabolite receptor
3. Agt (Angiotensinogen): listed by NicheNet v1; predicted
4. Apln (Apelin): listed by NicheNet v1; predicted
5. Avp (Vasopressin-neurophysin 2-copeptin): listed by NicheNet v1; predicted
6. Cck (Cholecystokinin): listed by NicheNet v1; predicted
7. Ccl19 (C-C motif chemokine 19): listed by NicheNet v1; predicted
8. Ccl20 (C-C motif chemokine 20): listed by NicheNet v1; predicted
9. Ccl21a (C-C motif chemokine 21a): listed by NicheNet v1; predicted
10. Ccl25 (C-C motif chemokine 25): listed by NicheNet v1; predicted
11. Ccl28 (C-C motif chemokine 28): listed by NicheNet v1; predicted
12. Ccl5 (C-C motif chemokine 5): listed by NicheNet v1; predicted
13. Cort (Cortistatin): listed by NicheNet v1; predicted
14. Cxcl1 (Growth-regulated alpha protein): listed by NicheNet v1; predicted
15. Cxcl10 (C-X-C motif chemokine 10): listed by NicheNet v1; predicted
16. Cxcl11 (C-X-C motif chemokine 11): listed by NicheNet v1; predicted
17. Cxcl12 (Stromal cell-derived factor 1): listed by NicheNet v1; predicted
18. Cxcl13 (C-X-C motif chemokine 13): listed by NicheNet v1; predicted
19. Cxcl16 (C-X-C motif chemokine 16): listed by NicheNet v1; predicted
20. Cxcl2 (C-X-C motif chemokine 2): listed by NicheNet v1; predicted
21. Cxcl5 (C-X-C motif chemokine 5): listed by NicheNet v1; predicted
22. Cxcl9 (C-X-C motif chemokine 9): listed by NicheNet v1; predicted
23. E9QJS7: listed by OmniPath ligrecextra
24. Edn1 (Endothelin-1): listed by NicheNet v1; predicted
25. Edn2 (Endothelin-2): listed by NicheNet v1; predicted
26. Edn3 (Endothelin-3): listed by NicheNet v1; predicted
27. F2 (Prothrombin): listed by NicheNet v1; predicted
28. Gal (Galanin peptides): listed by NicheNet v1; predicted
29. Gast (Gastrin): listed by NicheNet v1; predicted
30. Gcg (Pro-glucagon): listed by NicheNet v1; predicted
31. Ghrl (Appetite-regulating hormone): listed by NicheNet v1; predicted
32. Gm13306: listed by NicheNet v1; predicted
33. Gnrh1 (Progonadoliberin-1): listed by NicheNet v1; predicted
34. Grp (Gastrin-releasing peptide): listed by NicheNet v1; predicted
35. Hc: listed by NicheNet v1; predicted
36. Hcrt (Hypocretin neuropeptide precursor): listed by NicheNet v1; predicted
37. Insl5 (Insulin-like peptide INSL5): listed by NicheNet v1; predicted
38. Nmb (Neuromedin-B): listed by NicheNet v1; predicted
39. Npff (Pro-FMRFamide-related neuropeptide FF): listed by NicheNet v1; predicted
40. Npy (Pro-neuropeptide Y): listed by NicheNet v1; predicted
41. Nts (Neurotensin/neuromedin N): listed by NicheNet v1; predicted
42. Oxt (Oxytocin-neurophysin 1): listed by NicheNet v1; predicted
43. Pdyn (Proenkephalin-B): listed by NicheNet v1; predicted
44. Penk (Proenkephalin-A): listed by NicheNet v1; predicted
45. Pf4 (Platelet factor 4): listed by NicheNet v1; predicted
46. Pmch (Pro-MCH): listed by NicheNet v1; predicted
47. Pnoc (Prepronociceptin): listed by NicheNet v1; predicted
48. Pomc (Pro-opiomelanocortin): listed by NicheNet v1; predicted
49. Ppbp: listed by NicheNet v1; predicted
50. Ppy (Pancreatic polypeptide prohormone): listed by NicheNet v1; predicted
51. Prok1 (Prokineticin-1): listed by NicheNet v1; predicted
52. Pyy (Peptide YY): listed by NicheNet v1; predicted
53. Qrfp (Orexigenic neuropeptide QRFP): listed by NicheNet v1; predicted
54. Rln3 (Relaxin-3): listed by NicheNet v1; predicted
55. Saa1 (Serum amyloid A-1 protein): listed by NicheNet v1; predicted
56. Sst (Somatostatin): listed by NicheNet v1; predicted
57. Trh (Pro-thyrotropin-releasing hormone): listed by NicheNet v1; predicted
58. Uts2 (Urotensin-2): listed by NicheNet v1; predicted
59. Uts2b (Urotensin-2B): listed by NicheNet v1; predicted
60. Xcl1 (Lymphotactin): listed by NicheNet v1; predicted

Receptor: Lpar3
Protein name: Lysophosphatidic acid receptor 3